3-oxo-(13Z)-eicosenoyl-CoA (cpd40763) in ModelSEED biochemistry

formula C41H66N7O18P3S, charge -4; SMILES CCCCCC/C=C\CCCCCCCCCC(=O)CC(=O)SCCNC(=O)CCNC(=O)[C@H](O)C(C)(C)COP(=O)([O-])OP(=O)([O-])OC[C@H]1O[C@@H](n2cnc3c(N)ncnc32)[C@H](O)[C@@H]1OP(=O)([O-])[O-]; InChIKey YOTWNHFOPMWWQA-VNNCJAHTSA-J

Synonyms: (13Z)-3-ketoeicosenoyl-CoA(4-); (13Z)-3-ketoeicosenoyl-coenzyme A(4-); (13Z)-3-ketoicosenoyl-CoA(4-); (13Z)-3-ketoicosenoyl-coenzyme A(4-); (13Z)-3-oxoeicosenoyl-CoA(4-); (13Z)-3-oxoeicosenoyl-coenzyme A(4-); (13Z)-3-oxoicosenoyl-coenzyme A(4-); 3'-phosphonatoadenosine 5'-{3-[(3R)-3-hydroxy-4-({3-[(2-{[(13Z)-3-oxoicos-13-enoyl]sulfanyl}ethyl)amino]-3-oxopropyl}amino)-2,2-dimethyl-4-oxobutyl] diphosphate}

ChEBI 76559

Formed in:
- H+ + Malonyl-CoA + (Z)-11-octadecenoic acyl-CoA <=> CoA + CO2 + 3-oxo-(13Z)-eicosenoyl-CoA (rxn51039)
Consumed in:
- NADPH + H+ + 3-oxo-(13Z)-eicosenoyl-CoA <=> NADP + (R)-3-hydroxy-(13Z)-eicosenoyl-CoA (rxn51043)